Organism: Clavibacter sepedonicus (Clavibacter michiganensis subsp. sepedonicus)

Sub-pathway: deamido-NAD(+) from nicotinate D-ribonucleotide
Step 1 of 1: Probable nicotinate-nucleotide adenylyltransferase, gene nadD (CMS1810), UniProt B0RDF9, EC 2.7.7.18
  nicotinate beta-D-ribonucleotide + ATP + H(+) = deamido-NAD(+) + diphosphate [RHEA:22860]
  Function: Catalyzes the reversible adenylation of nicotinate mononucleotide (NaMN) to nicotinic acid adenine dinucleotide (NaAD).
  Evidence for the pathway: by sequence model

Pathway: NAD(+) biosynthesis (cofactor biosynthesis) in Clavibacter sepedonicus (Clavibacter michiganensis subsp. sepedonicus).
